BCAS3: pathway-derived functional interactions
Reactome functional interaction network. Organism: Homo sapiens.

BCAS3 is acted on by [expression control] CTCF, E2F1, EP300, FOS, MAX, MYC, NFYA, NFYB, PBX3, SP1.